Relations of Homo sapiens CYCSP55 in Comparative Toxicogenomics Database, through Pathway Commons

CYCSP55 is affected by crocidolite asbestos [PMID 29523930].